A human disease entry

Genes:
- SERPINC1 (serpin family C member 1)

Pathways:
- Complement and coagulation cascades (hsa04610)

Networks:
- Coagulation cascade (nt06514)

Drugs:
- Antithrombin alfa

The disease described above: Antithrombin III deficiency
KEGG disease H01381
Also called: Inherited Antithrombin deficiency
Category: Hematologic disease

Inherited Antithrombin (AT) deficiency is an autosomal dominant disorder, that is associated with an increased risk for venous thromboembolism (VTE) and pregnancy loss. AT is a potent inactivator of thrombin and factor Xa and the major inhibitor of blood coagulation. This disease is divided into type I deficiency, in which both the functional activity and antigenic levels AT are proportionately reduced, and type II deficiency, in which normal antigen levels are found in association with low AT activity due to a dysfunctional protein. Type II deficiencies can be further subclassified into three types, depending on the location of the mutations. Type IIa is caused by mutations that affect AT's reactive site. Type IIb is characterized by an abnormality of the heparin-binding domain. Type IIc variants are a pleiotropic group of mutations near the reactive loop site.

Parent group:
- Inherited thrombophilia

Classification:
- Human diseases in ICD-11 classification > 03 Diseases of the blood or blood-forming organs > Coagulation defects, purpura or other haemorrhagic or related conditions > 3B61  Thrombophilia
- Pathway-based classification of diseases > Immune system > nt06514  Coagulation cascade

Cross-references:
- ICD-11: 3B61.0Y
- MeSH: D020152
- OMIM: 613118

References:
- Patnaik MM and Moll S. Inherited antithrombin deficiency: a review. Haemophilia 14:1229-39 (2008) doi:10.1111/j.1365-2516.2008.01830.x
- Cooper PC et al. The phenotypic and genetic assessment of antithrombin deficiency. Int J Lab Hematol 33:227-37 (2011) doi:10.1111/j.1751-553X.2011.01307.x
